Regulon: MntR regulon
Species: Anoxybacillus flavithermus WK1
Database: RegPrecise 3
Biological process: Manganese homeostasis
Effector: Manganese ion, (Mn2+)
Regulator family: DtxR
Regulator locus tag: Aflv_0923
Regulog: MntR - Bacillales
Regulator type: Transcription factor
Regulation mode: repressor (activator)
Size: 4 genes in 1 operons
Method: comparative genomics reconstruction; positions are relative to the first gene's start codon

Regulated operons:
- mntA-mntB-mntC-mntD. Site: TATGTTGCATTGAGGAAACTTT at -92 (score 6). Genes: mntA (Aflv_1289): Manganase ABC transporter (binding protein); mntB (Aflv_1290): Manganese ABC transporter (ATP-binding protein); mntC (Aflv_1291): Manganese ABC transporter (permease); mntD (Aflv_1292): Manganese ABC transporter (permease).
